Pathway: AMP biosynthesis via de novo pathway
Organism: Pectobacterium atrosepticum (strain SCRI 1043 / ATCC BAA-672) (Erwinia carotovora subsp. atroseptica)

Class: Purine metabolism

Sub-pathway: AMP from IMP
Step 1 of 2: Adenylosuccinate synthetase, gene purA (ECA3929), UniProt Q6D072, EC 6.3.4.4
  IMP + L-aspartate + GTP = N(6)-(1,2-dicarboxyethyl)-AMP + GDP + phosphate + 2 H(+) [RHEA:15753]
  Cofactors: Mg(2+)
  Location: Cytoplasm
  Evidence for the pathway: by sequence model
